FSTL4 (Homo sapiens): relations recorded in Comparative Toxicogenomics Database

FSTL4 is affected by (+)-catechin [PMID 24763279]; Aflatoxin B2 alpha [PMID 30157460]; Arsenic Trioxide [PMID 15894607]; N-Nitrosopyrrolidine [PMID 32234424]; Resveratrol [PMID 23557933]; aflatoxin B1 [PMID 27153756, 28458013, 30157460]; all-trans-retinoic acid [PMID 15894607, 33167477]; benzo[a]pyrene [PMID 27901495, 30157460]; benzo[e]pyrene [PMID 30157460]; bisphenol A [PMID 31601247]; fulvestrant [PMID 31601247]; methapyrilene [PMID 30157460]; propanal [PMID 26079696]; sodium arsenite [PMID 28589171].